Reaction catalysed:
- N2 + 8 reduced [2Fe-2S]-[ferredoxin] + 16 ATP + 16 H2O = H2 + 8 oxidized [2Fe-2S]-[ferredoxin] + 2 NH4(+) + 16 ADP + 16 phosphate + 6 H(+)
Rhea reactions: N2 + 8 reduced [2Fe-2S]-[ferredoxin] + 16 ATP + 16 H2O = H2 + 8 oxidized [2Fe-2S]-[ferredoxin] + 2 NH4(+) + 16 ADP + 16 phosphate + 6 H(+) (RHEA:21448)
Cofactors recorded on its proteins: [4Fe-4S] cluster (120), [8Fe-7S] cluster (62), [7Fe-Mo-9S-C-homocitryl] cluster (27), iron-sulfur cluster (10), [8Fe-9S-C-homocitryl] cluster (4), [7Fe-V-9S-C-homocitryl] cluster (4), vanadium cation (3)

Swiss-Prot proteins (192 in 109 organisms):
- Acidithiobacillus ferridurans: nifD (P06662), nifK (P15052)
- Acidithiobacillus ferrooxidans (Thiobacillus ferrooxidans): nifH (P06661)
- Acidithiobacillus ferrooxidans (strain ATCC 23270 / DSM 14882 / CIP 104768 / NCIMB 8455) (Ferrobacillus ferrooxidans (strain ATCC 23270)): nifH (B7JA99)
- Acidithiobacillus ferrooxidans (strain ATCC 53993 / BNL-5-31) (Leptospirillum ferrooxidans (ATCC 53993)): nifH (B5ER76)
- Alcaligenes faecalis: nifD (Q44045), nifH (Q44044)
- Alkaliphilus metalliredigens (strain QYMF): nifH (A6TTY3)
- Anabaena sp. (strain L31): nifD (P33177), nifH (P33178)
- Azobacteroides pseudotrichonymphae genomovar. CFP2: nifH (B6YRI6)
- Azomonas macrocytogenes (Azotobacter macrocytogenes): anfG (O68946)
- Azorhizobium caulinodans (strain ATCC 43989 / DSM 5975 / JCM 20966 / LMG 6465 / NBRC 14845 / NCIMB 13405 / ORS 571): nifH1 (P26251), nifH2 (P26252)
- Azorhizophilus paspali (Azotobacter paspali): anfG (O68943), vnfD (O68953), vnfK (O68949)
- Azospirillum brasilense: nifD (P25313), nifH (P17303), nifK (P25314)
- Azotobacter chroococcum mcd 1: nifH1 (P26248), vnfH (P06118), vnfD (P15332), vnfG (P15333), vnfK (P15334)
- Azotobacter salinestris: vnfD (O68954), vnfG (O68951), vnfK (O68952)
- Azotobacter vinelandii: anfD (P16266), anfG (P16268), anfK (P16267), nifD (P07328), nifH1 (P00459), vnfH (P15335), anfH (P16269), nifK (P07329), vnfD (P16855), vnfG (P16857), vnfK (P16856)
- Bradyrhizobium diazoefficiens (strain JCM 10833 / BCRC 13528 / IAM 13628 / NBRC 14792 / USDA 110): nifD (P06121), nifH (P06117), nifK (P20621)
- Bradyrhizobium sp. (strain ANU 289): nifD (P06120), nifH (P00463), nifK (P06122)
- Cereibacter sphaeroides (Rhodobacter sphaeroides): nifH (O31183)
- Cereibacter sphaeroides (strain ATCC 17023 / DSM 158 / JCM 6121 / CCUG 31486 / LMG 2827 / NBRC 12203 / NCIMB 8253 / ATH 2.4.1.) (Rhodobacter sphaeroides): nifH (Q3J0H1)
- Cereibacter sphaeroides (strain ATCC 17029 / ATH 2.4.9) (Rhodobacter sphaeroides): nifH (A3PLS9)
- Chlorobaculum parvum (strain DSM 263 / NCIMB 8327) (Chlorobium vibrioforme subsp. thiosulfatophilum): nifH (B3QQ12)
- Chlorobaculum tepidum (strain ATCC 49652 / DSM 12025 / NBRC 103806 / TLS) (Chlorobium tepidum): nifH (Q8KC92)
- Chlorobium chlorochromatii (strain CaD3): nifH (Q3AR70)
- Chlorobium limicola (strain DSM 245 / NBRC 103803 / 6330): nifH (B3EH88)
- Chlorobium luteolum (strain DSM 273 / BCRC 81028 / 2530) (Pelodictyon luteolum): nifH (Q3B2P6)
- Chlorobium phaeobacteroides (strain BS1): nifH (B3EL81)
- Chlorobium phaeobacteroides (strain DSM 266 / SMG 266 / 2430): nifH (A1BEH0)
- Chlorobium phaeovibrioides (strain DSM 265 / 1930) (Prosthecochloris vibrioformis (strain DSM 265)): nifH (A4SFU6)
- Clostridium acetobutylicum (strain ATCC 824 / DSM 792 / JCM 1419 / IAM 19013 / LMG 5710 / NBRC 13948 / NRRL B-527 / VKM B-1787 / 2291 / W): nifH (Q97ME5)
- Clostridium pasteurianum: anfG (Q46244), nifD (P00467), nifH1 (P00456), nifH2 (P09552), nifH3 (P09553), nifH4 (P22548), nifH5 (P09554), nifH6 (P09555), nifK (P11347)
- Crocosphaera subtropica (strain ATCC 51142 / BH68) (Cyanothece sp. (strain ATCC 51142)): nifD (O07642), nifH (O07641), nifK (O07643)
- Cyanothece sp. (strain PCC 7425 / ATCC 29141): nifH (B8HWE3)
- Dechloromonas aromatica (strain RCB): nifH (Q47G67)
- Dehalococcoides mccartyi (strain ATCC BAA-2266 / KCTC 15142 / 195) (Dehalococcoides ethenogenes (strain 195)): nifH (Q3Z7C7)
- Desmonostoc muscorum (Nostoc muscorum): nifH (Q09158)
- Desulfatibacillum aliphaticivorans: nifH (B8FAC4)
- Desulforamulus reducens (strain ATCC BAA-1160 / DSM 100696 / MI-1) (Desulfotomaculum reducens): nifH (A4J8C2)
- Desulforapulum autotrophicum (strain ATCC 43914 / DSM 3382 / VKM B-1955 / HRM2) (Desulfobacterium autotrophicum): nifH (C0QKK8)
- Desulforudis audaxviator (strain MP104C): nifH (B1I0Y8)
- Enterobacter agglomerans (Erwinia herbicola) (Pantoea agglomerans): nifH (P26249)
- Frankia alni: nifD (Q02452), nifH (P08925), nifK (Q57118)
- Frankia casuarinae (strain DSM 45818 / CECT 9043 / HFP020203 / CcI3): nifH (Q2J4F8)
- Frankia sp. (strain EuIK1): nifH (Q47922)
- Frankia sp. (strain FaC1): nifH (P46034)
- Gloeothece citriformis (strain PCC 7424) (Cyanothece sp. (strain PCC 7424)): nifH (B7KG76)
- Gluconacetobacter diazotrophicus (strain ATCC 49037 / DSM 5601 / CCUG 37298 / CIP 103539 / LMG 7603 / PAl5): nifH (Q9ZIE4)
- Heliomicrobium gestii (Heliobacterium gestii): anfD (O68955)
- Herbaspirillum seropedicae: nifD (P77874), nifH (P77873), nifK (P77875)
- Klebsiella pneumoniae: nifD (P00466), nifH (P00458), nifK (P09772)
- Klebsiella variicola (strain 342) (Klebsiella pneumoniae): nifH (B5XPH2)
- Leptolyngbya boryana (Plectonema boryanum): nifD (Q00239), nifH (Q00240)
- Magnetococcus marinus (strain ATCC BAA-1437 / JCM 17883 / MC-1): nifH (A0L6X0)
- Maridesulfovibrio salexigens (strain ATCC 14822 / DSM 2638 / NCIMB 8403 / VKM B-1763) (Desulfovibrio salexigens): nifH (C6BX34)
- Mastigocladus laminosus (Fischerella sp.): nifH1 (Q47917), nifH2 (Q47921)
- Megalodesulfovibrio gigas (Desulfovibrio gigas): nifH (P71156)
- Mesorhizobium japonicum (strain LMG 29417 / CECT 9101 / MAFF 303099) (Mesorhizobium loti (strain MAFF 303099)): nifH (Q98AP7)
- Methanobacterium ivanovii: nifD (P51605), nifH1 (P51602), nifH2 (P08624)
- Methanocaldococcus jannaschii (strain ATCC 43067 / DSM 2661 / JAL-1 / JCM 10045 / NBRC 100440) (Methanococcus jannaschii): nifH (Q58289)
- Methanocella arvoryzae (strain DSM 22066 / NBRC 105507 / MRE50): nifH (Q0W443)
- Methanococcus maripaludis (Methanococcus deltae): nifD (P0CW50), nifH (P0CW56), nifK (P0CW52)
- Methanococcus maripaludis (strain DSM 14266 / JCM 13030 / NBRC 101832 / S2 / LL): nifD (P0CW51), nifH (P0CW57), nifK (P0CW53)
- Methanococcus voltae: nifH (P06119)
- Methanoculleus marisnigri (strain ATCC 35101 / DSM 1498 / JR1): nifH (A3CWW3)
- Methanosarcina barkeri: nifD2 (P55170), nifH1 (P54799), nifH2 (P54800), nifK2 (P51754)
- Methanosarcina mazei (strain ATCC BAA-159 / DSM 3647 / Goe1 / Go1 / JCM 11833 / OCM 88) (Methanosarcina frisia): nifH (Q8PYY0)
- Methanospirillum hungatei JF-1 (strain ATCC 27890 / DSM 864 / NBRC 100397 / JF-1): nifH (Q2FUB7)
- Methanothermobacter marburgensis (strain ATCC BAA-927 / DSM 2133 / JCM 14651 / NBRC 100331 / OCM 82 / Marburg) (Methanobacterium thermoautotrophicum): nifD (Q50788), nifH1 (Q50785), nifK (P95296)
- Methanothermobacter thermautotrophicus (strain ATCC 29096 / DSM 1053 / JCM 10044 / NBRC 100330 / Delta H) (Methanobacterium thermoautotrophicum): nifD (O27605), nifH1 (O27602), nifH2 (O26739), nifK (O27606)
- Methanothermococcus thermolithotrophicus (Methanococcus thermolithotrophicus): nifD (P20620), nifH1 (P25767), nifH2 (P08625), nifK (P20622)
- Methylobacterium nodulans (strain LMG 21967 / CNCM I-2342 / ORS 2060): nifH (B8ITG7)
- Methylobacterium sp. (strain 4-46): nifH (B0UAK2)
- Nostoc commune: nifD (P52337), nifH (P26250)
- Nostoc sp. (strain MUN 8820): nifH (P52336)
- Nostoc sp. (strain PCC 6720) (Anabaenopsis circularis): nifH (Q51296)
- Nostoc sp. (strain PCC 7120 / SAG 25.82 / UTEX 2576): nifD (P00464), nifH1 (P00457), nifH2 (O30577), nifK (P00468)
- Paenibacillus durus (Paenibacillus azotofixans): nifH1 (Q9AKT8), nifH2 (Q9AKT4)
- Parafrankia sp. (strain EAN1pec): nifH (A8L2C4)
- Pectobacterium atrosepticum (strain SCRI 1043 / ATCC BAA-672) (Erwinia carotovora subsp. atroseptica): nifH (Q6D2Y8)
- Pelodictyon phaeoclathratiforme (strain DSM 5477 / BU-1): nifH (B4SC59)
- Prosthecochloris aestuarii (strain DSM 271 / SK 413): nifH (B4S9H5)
- Rhizobium etli: nifH (P00462)
- Rhizobium leguminosarum: nifH (P20623)
- Rhizobium leguminosarum bv. trifolii: nifD (P00465), nifH (P00461)
- Rhizobium meliloti (strain 1021) (Ensifer meliloti) (Sinorhizobium meliloti): nifH (P00460)
- Rhizobium sp. cowpea (strain IRc78): nifD (P06769)
- Rhodobacter capsulatus (Rhodopseudomonas capsulata): anfD (Q07933), anfG (Q07934), anfK (Q07935), nifD (P08717), nifH (P0CY95), anfH (Q07942)
- Rhodobacter capsulatus (strain ATCC BAA-309 / NBRC 16581 / SB1003): nifH (D5ANI3)
- Rhodopseudomonas palustris (strain BisB5): nifH (Q13C78)
- Rhodopseudomonas palustris (strain HaA2): nifH (Q2J1I1)
- Rhodospirillum rubrum: anfG (O68940), nifH (P22921)
- Rippkaea orientalis (strain PCC 8801 / RF-1) (Cyanothece sp. (strain PCC 8801)): nifD (Q55029), nifH (Q55028), nifK (Q55030)
- Roseiflexus castenholzii (strain DSM 13941 / HLO8): nifH (A7NR80)
- Roseiflexus sp. (strain RS-1): nifH (A5USK5)
- Ruminiclostridium cellobioparum (Clostridium cellobioparum): nifH (Q59270)
- Ruminiclostridium hungatei (Clostridium hungatei): anfD (Q46082), anfG (Q46083), anfK (Q46084)
- Sinorhizobium fredii (strain NBRC 101917 / NGR234): nifD1 (P19066), nifH1 (P19068), nifK1 (P19067)
- Solidesulfovibrio magneticus (strain ATCC 700980 / DSM 13731 / RS-1) (Desulfovibrio magneticus): nifH (C4XRK2)
- Stutzerimonas stutzeri (strain A1501) (Pseudomonas stutzeri): nifH (A4VJ70)
- Synechococcus sp. (strain JA-2-3B'a(2-13)) (Cyanobacteria bacterium Yellowstone B-Prime): nifH (Q2JP78)
- Synechococcus sp. (strain JA-3-3Ab) (Cyanobacteria bacterium Yellowstone A-Prime): nifH (Q2JTL7)
- Syntrophobacter fumaroxidans (strain DSM 10017 / MPOB): nifH (A0LH11)
- Teredinibacter turnerae (strain ATCC 39867 / T7901): nifH (C5BTB0)
- Tolumonas auensis (strain DSM 9187 / NBRC 110442 / TA 4): nifH (C4LAS5)
- Trichodesmium erythraeum (strain IMS101): nifH (O34106)
- Trichodesmium thiebautii: nifH (P26254)
- Trichormus azollae (Anabaena azollae): nifH (P0A3S2)
- Trichormus variabilis (strain ATCC 29413 / PCC 7937) (Anabaena variabilis): nifH1 (P0A3S1), nifH2 (Q44484), vnfK (Q57302)
- Wolinella succinogenes (strain ATCC 29543 / DSM 1740 / CCUG 13145 / JCM 31913 / LMG 7466 / NCTC 11488 / FDC 602W) (Vibrio succinogenes): nifH (Q7M8U8)
- Zymomonas mobilis subsp. mobilis (strain ATCC 31821 / ZM4 / CP4): nifH (Q5NLG3)

This is EC 1.18.6.1, nitrogenase.
Class: Oxidoreductases (EC 1.-.-.-) > Acting on iron-sulfur proteins as donors (EC 1.18.-.-) > With dinitrogen as acceptor (EC 1.18.6.-)
Comments:
- The enzyme is a complex of two components (namely dinitrogen reducatse and dinitrogenase).
- Dinitrogen reductase is a [4Fe-4S] protein, which, in the presence of two molecules of ATP, transfers an electron from ferredoxin to the dinitrogenase component.
- Dinitrogenase is a molybdenum-iron protein that reduces dinitrogen to two molecules of ammonia in three successive two-electron reductions via diazene and hydrazine.
- The reduction is initiated by formation of hydrogen in stoichiometric amounts.
- Acetylene is reduced to ethylene (but only very slowly to ethane), azide to nitrogen and ammonia, and cyanide to methane and ammonia.
- In the absence of a suitable substrate, hydrogen is slowly formed.
- Ferredoxin may be replaced by flavodoxin (see EC 1.19.6.1).
- The enzyme does not reduce CO (cf. EC 1.18.6.2).
- Formerly EC 1.18.2.1.
